GBA2: innate immunity interactions
Curated in InnateDB. Organism: Homo sapiens.

APP physically associates with GBA2 (physical association). protein array, PMID 21832049